Pathway figure: Schematic diagram illustrates the apoptotic pathway being examined and where each drug acts
Paper: Increased Apoptosis in the Paraventricular Nucleus Mediated by AT1R/Ras/ERK1/2 Signaling Results in Sympathetic Hyperactivity and Renovascular Hypertension in Rats after Kidney Injury. Hongguo Zhu, et al. Front Physiol. 2017;8:41. PMC5288364, Figure 1

Caption: Schematic diagram illustrates the apoptotic pathway being examined and where each drug acts. Losartan (angiotensin II receptor type 1 (AT1R) antagonist), FTS (farnesyl thiosalicylic acid, Ras inhibitor), PD98059 (MEK inhibitor), SB203580 (p38 inhibitor), Z-DEVD-FMK (caspase-3 inhibitor).
